Ets-2 Regulates Cell Apoptosis via the Akt Pathway, through the Regulation of Urothelial Cancer Associated 1, a Long Non-Coding RNA, in Bladder Cancer Cells
Ets-2 Regulates Cell Apoptosis via the Akt Pathway, through the Regulation of Urothelial Cancer Associated 1, a Long Non-Coding RNA, in Bladder Cancer Cells. Wenjing Wu, et al. PLoS One. 2013;8(9):e73920. PMC3771932, F6

Dashed line from UCA1 to Akt indicates that the association between UCA1 and Akt may be indirect.

Candidate Homo sapiens genes, from OCR of the figure and alias matching: ETS2, AKT2, AKT1, AKT3
